rubratoxins
Mus musculus, Comparative Toxicogenomics Database, MeSH C100297

Rubratoxins results in increased expression of protein:
- Adipoq (PMID 21835235)

Rubratoxins results in decreased expression of protein:
- Cebpa (PMID 21835235)

Rubratoxins results in decreased expression of mRNA:
- Pck1 (PMID 21835235)
